Kinetic measurements of one enzymatic reaction
Pseudomonas denitrificans: hydrogenobyrinic acid a,c-diamide synthase (glutamine-hydrolysing) (EC 6.3.5.9), cobB (P21632). Source: Purification and characterization of cobyrinic acid a,c-diamide synthase from Pseudomonas denitrificans (PMID 2172209).
  - forward direction; cofactor Mg2+; recombinant; pH 7.6, 30 °C; Km(Hydrogenobyrinate) 4.1e-07 M, concentration(Mg2+) 0.005 M, concentration(L-Glutamine) 0.002 M, concentration(ATP) 0.002 M, Vmax 3.861e-07 mol s^-1 g^-1

Reaction: 2 ATP + 2 H2O + 2 L-Glutamine + Hydrogenobyrinate <-> 2 ADP + 2 Phosphate + 2 L-Glutamate + Hydrogenobyrinate a,c diamide (SABIO-RK)